Tetrahydrofolate biosynthesis in Homo sapiens (Human)

Class: Cofactor biosynthesis

Sub-pathway: 5,6,7,8-tetrahydrofolate from 7,8-dihydrofolate
Step 1 of 1: Dihydrofolate reductase, gene DHFR, UniProt P00374, EC 1.5.1.3
  7,8-dihydrofolate + NADPH + H(+) => (6S)-5,6,7,8-tetrahydrofolate + NADP(+) [RHEA:15009] PMID:12096917, PMID:15039552, PMID:17569517, PMID:19196009, PMID:19478082, PMID:21876184, PMID:9719595
  Location: Mitochondrion. Cytoplasm. Nucleus
  Function: Catalyzes the reduction of 7,8-dihydrofolate (DHF) to 5,6,7,8-tetrahydrofolate in a NADPH-dependent manner (PubMed:12096917, PubMed:15039552, PubMed:17569517, PubMed:19196009, PubMed:19478082, PubMed:21876184, PubMed:9719595). Key enzyme in folate metabolism. Contributes to the nuclear and mitochondrial de novo thymidylate biosynthesis pathway (PubMed:21876188, PubMed:22235121). Catalyzes an essential reaction for de novo glycine and purine synthesis, and for DNA precursor synthesis. Binds its own mRNA and that of DHFR2.
  Evidence for the pathway: experimental (PMID:21876184)
Step 1 of 1: Dihydrofolate reductase 2, mitochondrial, gene DHFR2, UniProt Q86XF0, EC 1.5.1.3
  (6S)-5,6,7,8-tetrahydrofolate + NADP(+) = 7,8-dihydrofolate + NADPH + H(+) [RHEA:15009] PMID:21876184
  Location: Mitochondrion. Mitochondrion matrix. Mitochondrion inner membrane
  Function: Key enzyme in folate metabolism. Contributes to the de novo mitochondrial thymidylate biosynthesis pathway. Required to prevent uracil accumulation in mtDNA. Binds its own mRNA and that of DHFR.
